MNXR202917: reaction in the MetaNetX namespace

Reaction: NADH + a short-chain 3-oxoacyl-CoA = a (3R)-3-hydroxyacyl-CoA + NAD(+)
Not balanced or not checked.

The same reaction in each source database:
- Rhea 78879: a short-chain (3R)-hydroxy fatty acyl-CoA + NAD(+) = a short-chain 3-oxoacyl-CoA + NADH + H(+)
